Ortholog: cholestanetriol 26-monooxygenase
KEGG ortholog K00488
Symbol: CYP27A1
EC: 1.14.15.15

## Reactions catalysed
  3alpha,7alpha-Dihydroxy-5beta-cholestane + Oxygen + 2 H+ + 2 Reduced adrenal ferredoxin <=> 3alpha,7alpha,26-Trihydroxy-5beta-cholestane + H2O + 2 Oxidized adrenal ferredoxin (R04806)
  3alpha,7alpha,12alpha-Trihydroxy-5beta-cholestane + Oxygen + 2 H+ + 2 Reduced adrenal ferredoxin <=> 3alpha,7alpha,12alpha,26-Tetrahydroxy-5beta-cholestane + H2O + 2 Oxidized adrenal ferredoxin (R04807)
  Cholesterol + Oxygen + 2 H+ + 2 Reduced adrenal ferredoxin <=> Cholest-5-ene-3beta,26-diol + H2O + 2 Oxidized adrenal ferredoxin (R08505)
  3alpha,7alpha,26-Trihydroxy-5beta-cholestane <=> 3alpha,7alpha-Dihydroxy-5beta-cholestan-26-al (R08758)
  3alpha,7alpha,12alpha,26-Tetrahydroxy-5beta-cholestane <=> 3alpha,7alpha,12alpha-Trihydroxy-5beta-cholestan-26-al (R08759)
  3alpha,7alpha-Dihydroxy-5beta-cholestan-26-al + Oxygen + 2 H+ + 2 Reduced adrenal ferredoxin <=> 3alpha,7alpha-Dihydroxy-5beta-cholestanate + H2O + 2 Oxidized adrenal ferredoxin (R08760)
  3alpha,7alpha,12alpha-Trihydroxy-5beta-cholestan-26-al + Oxygen + 2 H+ + 2 Reduced adrenal ferredoxin <=> 3alpha,7alpha,12alpha-Trihydroxy-5beta-cholestanoate + H2O + 2 Oxidized adrenal ferredoxin (R08761)
  3alpha,7alpha,12alpha-Trihydroxy-5beta-cholestane + 6 Reduced adrenal ferredoxin + 6 H+ + 3 Oxygen <=> 3alpha,7alpha,12alpha-Trihydroxy-5beta-cholestanoate + 6 Oxidized adrenal ferredoxin + 4 H2O (R11142)

## Pathways
  Primary bile acid biosynthesis (map00120)
  Metabolic pathways (map01100)
  PPAR signaling pathway (map03320)
  Cholesterol metabolism (map04979)

## Modules
  Bile acid biosynthesis, cholesterol => cholate/chenodeoxycholate (M00104)

## Diseases
  Cerebrotendinous xanthomatosis (H00151)

## Functional classification
  KEGG Orthology (KO) > Brite Hierarchies > Protein families: metabolism > Cytochrome P450
  Enzymes > 1. Oxidoreductases > 1.14  Acting on paired donors, with incorporation or reduction of molecular oxygen > 1.14.15  With reduced iron-sulfur protein as one donor, and incorporation of one atom of oxygen into the other donor > 1.14.15.15  cholestanetriol 26-monooxygenase
  Cytochrome P450 > Cytochrome P450, animal type > CYP27 family

## Genes in model organisms
  Homo sapiens (human): CYP27A1
  Mus musculus (house mouse): Cyp27a1
  Rattus norvegicus (rat): Cyp27a1
  Danio rerio (zebrafish): cyp27a1.4, cyp27a1.1, cyp27a2, cyp27a3, zgc:136333, cyp27a1.2

## Cross-references
  GO: 0047749

## References
  Cali JJ and Russell DW. Characterization of human sterol 27-hydroxylase. A mitochondrial cytochrome P-450 that catalyzes multiple oxidation reaction in bile acid biosynthesis. J Biol Chem 266:7774-8 (1991) PMID:1708392
